Pathway figure: TREM2/DAP12 pathway
Paper: Investigation of Potential Drug Targets for Cholesterol Regulation to Treat Alzheimer’s Disease. Marina Passero, et al. Int J Environ Res Public Health. 2023 Jul;20(13). PMC10341567, F7
Text mining of the figure suggests these Homo sapiens genes: APOE, TREM2, SYK, GSK3B, CTNNB1

Caption: The TREM2/DAP12 pathway. In this pathway, various ligands bind to TREM2 which creates an electrostatic interaction between TREM2 and DAP12. This interaction generates tyrosine phosphorylation of DAP12 with ITAM. This recruits the Syk kinase to activate signaling molecules such as PIP3, which then activates Akt. Through the Akt pathway, GSK3B is inhibited and therefore B-catenin is stabilized. The activation of Akt also activates NFκB, and NFκ B then relocates into the nucleus and binds to DNA. This increases the release of proinflammatory cytokines into the cytoplasm
